One subsystem of Koduru2022 - Lactobacillus casei subsp. casei ATCC 393 (BioModels MODEL2210190001), a genome-scale metabolic model of Lacticaseibacillus casei: 147 reactions.

1. biomass equation
   2.57384 CRB_LCA + 0.03247 DNA_LCA + 0.000288 LTA_LCA + 2.6911 PROT_LCA + 0.14757 RNA_LCA + 27.2 ATP + 1e-05 Biotin + 1.8e-05 clpn_LCA + 0.0002 CoA + 27.2 H2O + 0.000164 lyspg_LCA + 0.0002 NAD+ + 0.02383 peptido_LCA + 0.000625 pg_LCA + 1e-05 5,6,7,8-Tetrahydrofolate + 1e-05 Thiamine diphosphate + 0.0002 Undecaprenyl diphosphate -> 27.2 ADP + 27.2 H+ + 27.2 Phosphate  (cytoplasm)

Boundary reactions, extracellular, leaves the system: (2-Aminoethyl)phosphonate; L-2-hydroxyisocaproate; 2-methyl butanoic acid; 2-Methylbutanal; 2-methylbutanol; 2-methylpropanoic acid; (R)-3-(4-Hydroxyphenyl)lactate; 3-methylbutanoic acid; 3-methylbutanal; 3-methylbutanol; 4-Aminobutanoate; Acetate; Acetaldehyde; N-Acetyl-D-galactosamine; N-Acetyl-D-glucosamine; (R)-Acetoin; (R,R)-2,3-Butanediol; Benzaldehyde; Choline; Citrate; CO2; Dihydroxyacetone; Diacetyl; Deoxyribose; Ethanol; Formate; L-Fucose; Galactitol; D-Gluconate; Glycine betaine; sn-Glycerol 3-phosphate; Glycolate; Histamine; imidazole lactate; Indolelactate; D-Lactate; L-Lactate; L-Malate; Maltodextrin; Melibiose; Methional; Mn2+; D-Mannitol; Sodium; O2; Phenol; Phenyl lactate; Putrescine; Pyruvate; D-Sorbitol; Shikimate; Spermidine; Succinate; Trehalose; L-Arabinose; cellobiose; D-Fructose; D-Galactose; Glycerol; Lactose; Maltose; D-Mannose; D-Ribose; Sucrose; D-Xylose; 4-Aminobenzoate; Adenine; Cytosine; Deoxycytidine; Guanine; Hypoxanthine; Inosine; Orotate; Thymidine; Uracil; Xanthine; L-Rhamnose; Raffinose; Magnesium; Propionate (n-C3:0); Chtn c; Stachyose; Galactosylglycerol; 1 alpha D Galactosyl myo inositol; Epimelibiose; N-Acetylmuramate; strch; Kestose (2 fru, 1 glc inulin-type fructo-oligosaccharide); D-Alanine; Methanethiol; Glycolaldehyde; Diphosphate; D-Serine; Bicarbonate; NMN; D-Glucosamine; Mannotriose (beta-1,4); xyloside; D-Galactonate; octanoate (n-C8:0); Decanoate (n-C10:0); Dodecanoate (n-C12:0); ttdca; Hexadecanoate (n-C16:0); Hexadecenoate (n-C16:1); Octadecanoate (n-C18:0); Octadecenoate (n-C18:1).

Boundary reactions, extracellular, both ways: H+; H2O; Ammonium; Nitrate; Phosphate; Sulfate; D-Glucose; L-Alanine; L-Arginine; L-Asparagine; L-Aspartate; L-Cysteine; L-Glutamine; L-Glutamate; Glycine; L-Histidine; L-Isoleucine; L-Leucine; L-Lysine; L-Methionine; L-Phenylalanine; L-Proline; L-Serine; L-Threonine; L-Tryptophan; L-Tyrosine; L-Valine; Biotin; Folate; Nicotinate; (R)-Pantothenate; Pyridoxamine; Pyridoxine; Riboflavin; Thiamin; Sulfite; Zinc.

Boundary reactions, cytoplasm, leaves the system: 4,5-dihydroxy-2,3-pentanedione; Cellulose.

Subsystem: Exchange